MNXR142663: UDP-arabinose:O-glycan 1,2-beta-L-arabinosyltransferase (4hproaraara)

Reaction: UDP + Hyp(4-b1)Ara(2-b1)Ara = Hyp(4-b1)Ara + UDP-L-arabinose
Not balanced or not checked.

The same reaction in each source database:
- BiGG B2ARAT1 (UDP-arabinose:O-glycan 1,2-beta-L-arabinosyltransferase (4hproaraara)): UDP C9H11N2O12P2 + Hyp(4-b1)Ara(2-b1)Ara = Hyp(4-b1)Ara + UDP-L-arabinose
